Acrylonitrile Degradation (MetaCyc pathway class)

ModelSEED biochemistry holds 3 reactions in this class.

Broader classes: Degradation/Utilization/Assimilation-Other; Degradation/Utilization/Assimilation

Pathways whose reactions all fall in this class (2):
- acrylonitrile degradation I (2 reactions)
- acrylonitrile degradation II (1 reactions)